AMP biosynthesis via de novo pathway in Yersinia pestis (strain Pestoides F)

Class: Purine metabolism

Sub-pathway: AMP from IMP
Step 1 of 2: Adenylosuccinate synthetase, gene purA (YPDSF_3596), UniProt A4TRN4, EC 6.3.4.4
  IMP + L-aspartate + GTP = N(6)-(1,2-dicarboxyethyl)-AMP + GDP + phosphate + 2 H(+) [RHEA:15753]
  Cofactors: Mg(2+)
  Location: Cytoplasm
  Function: Plays an important role in the de novo pathway of purine nucleotide biosynthesis. Catalyzes the first committed step in the biosynthesis of AMP from IMP.
  Evidence for the pathway: by sequence model
